DHH
Organism: Homo sapiens

Complexes listed under this subunit:
DHH, PTCH2 [KEGG-MEDICUS]
DHH x2, BOC x2 [PDB; PDB:3n1g]
DHH x2, HHIP x2 [PDB; PDB:2wg3]